L-tryptophan biosynthesis in Pyropia yezoensis (Susabi-nori) (Porphyra yezoensis)

Class: Amino-acid biosynthesis

Sub-pathway: L-tryptophan from chorismate
Step 1 of 5: Anthranilate synthase component 2, gene trpG, UniProt Q1XDC5, EC 4.1.3.27
  chorismate + L-glutamine = anthranilate + pyruvate + L-glutamate + H(+) [RHEA:21732]
  Location: Plastid, chloroplast
Step 5 of 5: Tryptophan synthase alpha chain, gene trpA, UniProt Q1XDA5, EC 4.2.1.20
  (1S,2R)-1-C-(indol-3-yl)glycerol 3-phosphate + L-serine = D-glyceraldehyde 3-phosphate + L-tryptophan + H2O [RHEA:10532]
  Location: Plastid, chloroplast
  Evidence for the pathway: by sequence model
